Cholesterol metabolism in an organism that the file does not name
Subsystem of Published model iSS724, a genome-scale metabolic model of an organism that the file does not name. It holds 1 reaction.
The model file names no subsystems; reactions are grouped by the subsystem or pathway that their identifiers have in BiGG, VMH, KEGG or MetaCyc, so a group may be only a fragment of its pathway.

1. SQLE
   NADPH + O2 + SQL → NADP + S23E  (cytoplasm)